Compound: L-Rhamnulose
KEGG compound C00861
Also called: 6-Deoxy-L-fructose

Properties:
- Formula: C6H12O5
- Exact mass: 164.0685
- Mol weight: 164.16

Reactions:
- L-Rhamnose <=> L-Rhamnulose (R02437, EC 5.3.1.14)
- ATP + L-Rhamnulose <=> ADP + L-Rhamnulose 1-phosphate (R03014, EC 2.7.1.5)

Pathways:
- Fructose and mannose metabolism (map00051)
- Metabolic pathways (map01100)
- Microbial metabolism in diverse environments (map01120)

Cross-references:
- PubChem: 4118
- ChEBI: 17897
- KNApSAcK: C00019652
- J-GLOBAL: J1.739.241G
